Kdm6b (MGI:MGI:2448492)
Organism: Mus musculus
Type: Gene Ontology causal activity model

Annotated activities:
- Kdm6b has histone H3K27me2/H3K27me3 demethylase activity [PMID 17928865, PMID 18716661]
- Kdm6b acts causally upstream of or within regulation of gene expression [PMID 18716661]
- Kdm6b acts causally upstream of or within cell fate commitment [PMID 18716661]
- Kdm6b acts causally upstream of or within cellular response to hydrogen peroxide [PMID 20808772]
- Kdm6b acts causally upstream of or within positive regulation of transcription by RNA polymerase II [PMID 17928865]
- Kdm6b has sequence-specific DNA binding [PMID 17928865]